MNXR176552: RXN-13003.c

Reaction: H(+) (MNXM1) + L-pentahomomethionine (MNXM730735) + O2 (MNXM735438) + NADPH (MNXM738702) = N-hydroxypentahomomethionine (MNXM4732) + NADP(+) (MNXM5) + H2O (WATER)
Mass and charge balanced.
EC numbers: 1.14.13.-

The same reaction in each source database:
- ModelSEED rxn23305 (RXN-13003.c): NADPH + O2 + Pentahomomethionine = H2O + NADP + N-hydroxypentahomomethionine
